MNXR193621: reaction in the MetaNetX namespace

Reaction: UDP + beta-D-Man-(1->2)-alpha-D-Man-(1->2)-[alpha-D-Glc-(1->3)]-alpha-D-Man-(1->2)-beta-D-Man-(1->3)-alpha-D-GlcNAc-PP-undecaprenol + H(+) = beta-D-Man-(1->2)-alpha-D-Man-(1->2)-alpha-D-Man-(1->2)-beta-D-Man-(1->3)-GlcNAc-PP-undecaprenol + UDP-alpha-D-glucose
Mass and charge balanced.
Compounds:
- UDP (MNXM1102128; chebi:58223), C9H11N2O12P2, charge -3, SMILES O=C1C=CN([C@@H]2O[C@H](COP(=O)([O-])OP(=O)([O-])[O-])[C@@H](O)[C@H]2O)C(=O)N1
- beta-D-Man-(1->2)-alpha-D-Man-(1->2)-[alpha-D-Glc-(1->3)]-alpha-D-Man-(1->2)-beta-D-Man-(1->3)-alpha-D-GlcNAc-PP-undecaprenol (MNXM1132689; metacycM:CPD-24024), C93H153NO37P2, charge -2, SMILES CC(=O)N[C@H]1[C@@H](OP(=O)([O-])OP(=O)([O-])OC/C=C(/C)CC/C=C(/C)CC/C=C(/C)CC/C=C(/C)CC/C=C(/C)CC/C=C(/C)CC/C=C(/C)CC/C=C(/C)CC/C=C(\C)CC/C=C(\C)CCC=C(C)C)O[C@H](CO)[C@@H](O)[C@@H]1O[C@@H]1O[C@H](CO)[C@@H](O)[C@H](O)[C@@H]1O[C@H]1O[C@H](CO)[C@@H](O)[C@H](O[C@H]2O[C@H](CO)[C@@H](O)[C@H](O)[C@H]2O)[C@@H]1O[C@H]1O[C@H](CO)[C@@H](O)[C@H](O)[C@@H]1O[C@@H]1O[C@H](CO)[C@@H](O)[C@H](O)[C@@H]1O
- H(+) (MNXM1; mnx:PROTON), H, charge 1, SMILES [H+]
- beta-D-Man-(1->2)-alpha-D-Man-(1->2)-alpha-D-Man-(1->2)-beta-D-Man-(1->3)-GlcNAc-PP-undecaprenol (MNXM1132504; metacycM:CPD-23761), C87H143NO32P2, charge -2, SMILES CC(=O)N[C@H]1[C@@H](OP(=O)([O-])OP(=O)([O-])OC/C=C(/C)CC/C=C(/C)CC/C=C(/C)CC/C=C(/C)CC/C=C(/C)CC/C=C(/C)CC/C=C(/C)CC/C=C(/C)CC/C=C(\C)CC/C=C(\C)CCC=C(C)C)O[C@H](CO)[C@@H](O)[C@@H]1O[C@@H]1O[C@H](CO)[C@@H](O)[C@H](O)[C@@H]1O[C@H]1O[C@H](CO)[C@@H](O)[C@H](O)[C@@H]1O[C@H]1O[C@H](CO)[C@@H](O)[C@H](O)[C@@H]1O[C@@H]1O[C@H](CO)[C@@H](O)[C@H](O)[C@@H]1O
- UDP-alpha-D-glucose (MNXM1364019; chebi:58885), C15H22N2O17P2, charge -2, SMILES O=C1C=CN([C@@H]2O[C@H](COP(=O)([O-])OP(=O)([O-])O[C@H]3O[C@H](CO)[C@@H](O)[C@H](O)[C@H]3O)[C@@H](O)[C@H]2O)C(=O)N1
EC numbers: 2.4.1

The same reaction in each source database:
- MetaCyc RXN-22048: UDP-alpha-D-glucose + beta-D-Man-(1->2)-alpha-D-Man-(1->2)-alpha-D-Man-(1->2)-beta-D-Man-(1->3)-GlcNAc-PP-undecaprenol => beta-D-Man-(1->2)-alpha-D-Man-(1->2)-[alpha-D-Glc-(1->3)]-alpha-D-Man-(1->2)-beta-D-Man-(1->3)-alpha-D-GlcNAc-PP-undecaprenol + UDP + H+
